EC 3.4.24.66: choriolysin L

Other names: low choriolytic enzyme; teleost hatching enzyme
Class: Hydrolases (EC 3.-.-.-) > Acting on peptide bonds (peptidases) (EC 3.4.-.-) > Metalloendopeptidases (EC 3.4.24.-)
Reaction catalysed:
- Hydrolysis of the inner layer of fish egg envelope. Also hydrolysis of casein and small molecule substrates such as succinyl-Leu-Leu-Val-Tyr-|-7-(4-methyl)coumarylamide
Comments:
- Belongs to peptidase family M12A.
Cofactors recorded on its proteins: Zn(2+) (1)

Swiss-Prot proteins (1 in 1 organisms):
- Oryzias latipes (Japanese rice fish) (Japanese killifish): lce (P31579)
